1-tetradecanoyl-2-(9Z,12Z-octadecadienoyl)-sn-glycero-3-phosphocholine + H2O = 1-tetradecanoyl-sn-glycero-3-phosphocholine + (9Z,12Z)-octadecadienoate + H(+)
Rhea reaction RHEA:54392

Left side:
- 1-tetradecanoyl-2-(9Z,12Z-octadecadienoyl)-sn-glycero-3-phosphocholine [1-tetradecanoyl-2-[(9Z,12Z)-octadecadienoyl]-sn-glycero-3-phosphocholine]: CHEBI:86094; formula C40H76NO8P, charge 0; SMILES CCCCC/C=C\C/C=C\CCCCCCCC(=O)O[C@H](COC(=O)CCCCCCCCCCCCC)COP(=O)([O-])OCC[N+](C)(C)C
- H2O [water]: CHEBI:15377; formula H2O, charge 0; SMILES O
Right side:
- 1-tetradecanoyl-sn-glycero-3-phosphocholine [1-myristoyl-sn-glycero-3-phosphocholine]: CHEBI:64489; formula C22H46NO7P, charge 0; SMILES CCCCCCCCCCCCCC(=O)OC[C@@H](O)COP(=O)([O-])OCC[N+](C)(C)C
- (9Z,12Z)-octadecadienoate [linoleate]: CHEBI:30245; formula C18H31O2, charge -1; SMILES CCCCC/C=C\C/C=C\CCCCCCCC(=O)[O-]
- H(+) [hydron]: CHEBI:15378; formula H, charge 1; SMILES [H+]
Reaction SMILES (left to right): CCCCC/C=C\C/C=C\CCCCCCCC(=O)O[C@H](COC(=O)CCCCCCCCCCCCC)COP(=O)([O-])OCC[N+](C)(C)C.[H]O[H]>>[H][C@@](O)(COC(=O)CCCCCCCCCCCCC)COP(=O)([O-])OCC[N+](C)(C)C.CCCCC/C=C\C/C=C\CCCCCCCC(=O)[O-].[H+]
Status: approved, chemically balanced.

Enzymes curated in Swiss-Prot (3 proteins, 3 organisms):
- Mus musculus (Mouse): Abhd3, Phospholipase ABHD3 (Q91ZH7; physiological direction left-to-right; experimental; PMID:21926997)
- Bos taurus (Bovine): ABHD3, Phospholipase ABHD3 (Q0VC00; physiological direction left-to-right; by similarity)
- Homo sapiens (Human): ABHD3, Phospholipase ABHD3 (Q8WU67; physiological direction left-to-right; by similarity)

Literature: PMID:21926997
